AmyloidB precursor protein (APP) processing pathway leading to AD
Posiphen as a candidate drug to lower CSF amyloid precursor protein, amyloid-β peptide and τ levels: target engagement, tolerability and pharmacokinetics in humans. Maria L Maccecchini, et al. J Neurol Neurosurg Psychiatry. 2012 Sep;83(9):894-902. PMC3415310, F1

Schematic of amyloid-β precursor protein (APP) processing pathway leading to AD. Amyloidogenic processing of APP generates Aβ, a hydrophobic, neurotoxic, self-aggregating 40–42 amino acid peptide that accumulates preferentially within amyloid plaques. Recent research suggests that APP processing can result in a number of toxic fragments, including N- and C-terminal peptides that may induce neuronal dysfunction, degeneration and death leading to the hypothesis that a number of APP fragments are toxic to nerve cells.
